Set: STRASSER_ELF1_16_UP
Species: Arabidopsis thaliana
Database: PlantGSEA
Description: Up-regulated in elf1_16 (Table S3 PubmedID:19187043)

Plants regulate their time to flowering by gathering information from the environment. Photoperiod and temperature are among the most important environmental variables. Sub-optimal, but not near-freezing, temperatures regulate flowering through the thermosensory pathway, which overlaps with the autonomous pathway. Here we show that ambient temperature regulates flowering by two genetically distinguishable pathways, one requiring TFL1 and another requiring ELF3. The delay in flowering time observed at lower temperatures was partially suppressed in single elf3 and tfl1 mutants, whereas double elf3 tfl1 mutants were insensitive to temperature. tfl1 mutations abolished the temperature response in cryptochrome mutants that are deficient in photoperiod perception, but not in phyB mutants, which have a constitutive photoperiodic response. In contrast to tfl1, elf3 mutations were able to suppress the temperature response in phyB mutants, but not in cryptochrome mutants. Gene expression profiles revealed that the tfl1 and elf3 effects are due to the activation of different sets of genes, and identified CCA1 and SOC1/AGL20 as being important cross-talk points. Finally, genome-wide gene expression analysis strongly suggests a general and complementary role for ELF3 and TFL1 in temperature signalling
Authors: Liming Lai and Xijin Ge
Collection: Literature

Genes (56):
- AT3G15810 (LURP-one-like protein (DUF567))
- PRR7 (pseudo-response regulator 7)
- CIPK21 (CBL-interacting protein kinase 21)
- AT4G30460 (glycine-rich protein)
- AT1G70820 (phosphoglucomutase, putative / glucose phosphomutase)
- CYP94B1 (cytochrome P450, family 94, subfamily B, polypeptide 1)
- CDF3 (cycling DOF factor 3)
- AT3G60520 (zinc ion-binding protein)
- KNAT3 (homeobox protein knotted-1-like 3)
- AT1G70810 (Calcium-dependent lipid-binding (CaLB domain) family protein)
- AT1G67920 (uncharacterized protein)
- AT3G18170 (Glycosyltransferase family 61 protein)
- CKB1 (casein kinase II beta chain 1)
- AT1G78550 (2-oxoglutarate (2OG) and Fe(II)-dependent oxygenase superfamily protein)
- AT1G19310 (RING/U-box superfamily protein)
- AT5G57340 (ras guanine nucleotide exchange factor Q-like protein)
- NUDT8 (nudix hydrolase homolog 8)
- SIP4 (SOS3-interacting protein 4)
- SEP4 (K-box region and MADS-box transcription factor family protein)
- AT5G02180 (Transmembrane amino acid transporter family protein)
- JAZ6 (jasmonate-zim-domain protein 6)
- ATSBT5.2 (Subtilisin-like serine endopeptidase family protein)
- AT5G64170 (dentin sialophosphoprotein-like protein)
- PRE1 (basic helix-loop-helix (bHLH) DNA-binding family protein)
- CYP71B26 (cytochrome P450, family 71, subfamily B, polypeptide 26)
- SR1 (serine/threonine protein kinase 1)
- AT1G12320 (ankyrin repeat/KH domain protein (DUF1442))
- AT4G09890 (mediator of RNA polymerase II transcription subunit, putative (DUF3511))
- PROPEP5 (elicitor peptide 5 precursor)
- AT4G37180 (Homeodomain-like superfamily protein)
- AT1G69610 (zinc finger FYVE domain protein, putative (DUF1666))
- AT1G65690 (Late embryogenesis abundant (LEA) hydroxyproline-rich glycoprotein family)
- MBF1C (multiprotein bridging factor 1C)
- AT5G53330 (Ubiquitin-associated/translation elongation factor EF1B protein)
- CYSA (cystatin A)
- AT2G38300 (myb-like HTH transcriptional regulator family protein)
- AT1G23130 (Polyketide cyclase/dehydrase and lipid transport superfamily protein)
- AT1G73480 (alpha/beta-Hydrolases superfamily protein)
- AT3G12320 (uncharacterized protein)
- GBF4 (G-box binding factor 4)
- CIPK20 (CBL-interacting protein kinase 20)
- NAC069 (NAC domain containing protein 69)
- AT4G18280 (glycine-rich cell wall protein-like protein)
- AT1G33970 (P-loop containing nucleoside triphosphate hydrolases superfamily protein)
- AT2G40270 (Protein kinase family protein)
- AT3G05170 (Phosphoglycerate mutase family protein)
- CRL1 (NAD(P)-binding Rossmann-fold superfamily protein)
- AT5G37070 (hypothetical protein (Protein of unknown function, DUF538))
- AT1G03290 (ELKS/Rab6-interacting/CAST family protein)
- IAA1 (indole-3-acetic acid inducible)
- AT2G46690 (SAUR-like auxin-responsive protein family)
- AT1G01725 (adenylosuccinate synthetase)
- AGL20 (AGAMOUS-like 20)
- PIFI (post-illumination chlorophyll fluorescence increase)
- AT5G03660 (transcriptional activator (DUF662))
- SULTR3;1 (sulfate transporter 3;1)
